L-pipecolate(out) + chloride(out) + 2 Na(+)(out) = L-pipecolate(in) + chloride(in) + 2 Na(+)(in)
Rhea reaction RHEA:71267

Left side:
- L-pipecolate [L-pipecolic acid zwitterion] (outside): CHEBI:61185; formula C6H11NO2, charge 0; SMILES O=C([O-])[C@@H]1CCCC[NH2+]1
- chloride (outside): CHEBI:17996; formula Cl, charge -1; SMILES [Cl-]
- 2 x Na(+) [sodium(1+)] (outside): CHEBI:29101; formula Na, charge 1; SMILES [Na+]
Right side:
- L-pipecolate [L-pipecolic acid zwitterion] (inside): CHEBI:61185; formula C6H11NO2, charge 0; SMILES O=C([O-])[C@@H]1CCCC[NH2+]1
- chloride (inside): CHEBI:17996; formula Cl, charge -1; SMILES [Cl-]
- 2 x Na(+) [sodium(1+)] (inside): CHEBI:29101; formula Na, charge 1; SMILES [Na+]
Reaction SMILES (left to right): [H][C@@]1(C(=O)[O-])CCCC[NH2+]1.[Cl-].[Na+].[Na+]>>[H][C@@]1(C(=O)[O-])CCCC[NH2+]1.[Cl-].[Na+].[Na+]
Status: approved, transport across a membrane, chemically balanced.

Enzymes curated in Swiss-Prot (6 proteins, 3 organisms):
- Homo sapiens (Human): SLC6A7, Sodium-dependent proline transporter (Q99884; by similarity); SLC6A20, Sodium- and chloride-dependent transporter XTRP3 (Q9NP91; experimental; PMID:15632147)
- Mus musculus (Mouse): Slc6a7, Sodium-dependent proline transporter (Q6PGE7; by similarity); Slc6a20a, Sodium- and chloride-dependent transporter XTRP3A (Q8VDB9; experimental; PMID:15689184)
- Rattus norvegicus (Rat): Slc6a7, Sodium-dependent proline transporter (P28573; experimental; PMID:10414958); Slc6a20, Sodium- and chloride-dependent transporter XTRP3 (Q64093; by similarity)

Literature: PMID:15689184, PMID:10414958
